Ar, androgen receptor (Rattus norvegicus)
=========================================

Lipid-related gene in the LIPID MAPS Proteome Database (LMP012393). Gene ID 24208. UniProt P15207.

Synonyms: Tfm; Andr;
Map Location: Xq22-q32
Summary: binds androgens and activates transcription; required for male sexual development [RGD, Feb 2006]
Disease: Note=Defects in Ar are a cause of androgen insensitivity. Rats with this syndrome are called testicular feminized (TFM).
Function: Steroid hormone receptors are ligand-activated transcription factors that regulate eukaryotic gene expression and affect cellular proliferation and differentiation in target tissues. Transcription factor activity is modulated by bound coactivator and corepressor proteins. Transcription activation is down-regulated by NR0B2. Activated, but not phosphorylated, by HIPK3 and ZIPK/DAPK3 (By similarity)
Ptm: Palmitoylated by ZDHHC7 and ZDHHC21. Palmitoylation is required for plasma membrane targeting and for rapid intracellular signaling via ERK and AKT kinases and cAMP generation (By similarity)
Ptm: Phosphorylated in prostate cancer cells in response to several growth factors including EGF. Phosphorylation is induced by c-Src kinase (CSK). Tyr-517 is one of the major phosphorylation sites and an increase in phosphorylation and Src kinase activity is associated with prostate cancer progression (By similarity). Phosphorylation by TNK2 enhances the DNA-binding and transcriptional activity. Phosphorylation at Ser-61 by CDK9 regulates AR promoter selectivity and cell growth. Phosphorylation by PAK6 leads to AR-mediated transcription inhibition (By similarity)
Ptm: Sumoylated on Lys-384 (major) and Lys-503 (By similarity). Ubiquitinated. Deubiquitinated by USP26 (By similarity). 'Lys-6' and 'Lys-27'-linked polyubiquitination by RNF6 modulates AR transcriptional activity and specificity (By similarity)
Similarity: Belongs to the nuclear hormone receptor family. NR3 subfamily
Similarity: Contains 1 nuclear receptor DNA-binding domain
Subcellular Location: Nucleus {ECO:0000255 PROSITE- ProRule:PRU00407, ECO:0000269 PubMed:9725910}. Cytoplasm . Note=Predominantly cytoplasmic in unligated form but translocates to the nucleus upon ligand-binding. Can also translocate to the nucleus in unligated form in the presence of GNB2L1 (By similarity)
Subunit: Binds DNA as a homodimer. Part of a ternary complex containing AR, EFCAB6/DJBP and PARK7. Interacts with HIPK3 and NR0B2 in the presence of androgen. The ligand binding domain interacts with KAT7/HBO1 in the presence of dihydrotestosterone. Interacts with EFCAB6/DJBP, PELP1, PQBP1, RANBP9, RBAK, SPDEF, SRA1, TGFB1I1, ZNF318 and RREB1. Interacts with ZMIZ1/ZIMP10 and ZMIZ2/ZMIP7 which both enhance its transactivation activity. Interacts with SLC30A9 and RAD54L2/ARIP4. Interacts via the ligand-binding domain with LXXLL and FXXLF motifs from NCOA1, NCOA2, NCOA3, NCOA4 and MAGEA11. The AR N-terminal poly-Gln region binds Ran resulting in enhancement of AR-mediated transactivation. Ran-binding decreases as the poly-Gln length increases. Interacts with HIP1 (via coiled coil domain). Interacts (via ligand-binding domain) with TRIM68. Interacts with TNK2. Interacts with USP26. Interacts with RNF6. Interacts (regulated by RNF6 probably through polyubiquitination) with RNF14; regulates AR transcriptional activity. Interacts with PRMT2 and TRIM24. Interacts with GNB2L1/RACK1. Interacts with RANBP10; this interaction enhances dihydrotestosterone-induced AR transcriptional activity. Interacts with PRPF6 in a hormone-independent way; this interaction enhances dihydrotestosterone-induced AR transcriptional activity. Interacts with STK4/MST1. Interacts with ZIPK/DAPK3. Interacts with LPXN. Interacts with MAK. Part of a complex containing AR, MAK and NCOA3. Interacts with CRY1. {ECO:0000269 PubMed:11320241, ECO:0000269 PubMed:12350225, ECO:0000269 PubMed:15037741, ECO:0000269 PubMed:15603938, ECO:0000269 PubMed:17008401, ECO:0000269 PubMed:17181141, ECO:0000269 PubMed:9725910}.
Tissue Specificity: Highest levels in the seminal vesicle, ventral prostate and coagulating gland with lower levels in the kidney and levator ani muscle.
KEGG pathways: Oocyte meiosis; Pathways in cancer; Prostate cancer
Reactome pathways: Gene Expression; Generic Transcription Pathway; Nuclear Receptor transcription pathway
GO function: androgen binding (IMP); androgen receptor activity (ISS); androgen receptor binding (IPI); beta-catenin binding (ISS); DNA binding (TAS); ligand-activated sequence-specific DNA binding RNA polymerase II transcription factor activity (ISS); protein domain specific binding (IPI); receptor binding (IPI); sequence-specific DNA binding (IEA); sequence-specific DNA binding transcription factor activity (ISS); transcription regulatory region DNA binding (ISS); zinc ion binding (IEA)
GO process: activation of prostate induction by androgen receptor signaling pathway (IEA); androgen receptor signaling pathway (IMP); cellular response to steroid hormone stimulus (IEP); epithelial cell differentiation involved in prostate gland development (IEA); epithelial cell morphogenesis (IEA); intracellular receptor signaling pathway (ISS); in utero embryonic development (IEA); lateral sprouting involved in mammary gland duct morphogenesis (IEA); Leydig cell differentiation (IEA); male genitalia morphogenesis (IEA); male sex differentiation (IMP); male somatic sex determination (IEA); mammary gland alveolus development (IEA); morphogenesis of an epithelial fold (IEA); multicellular organism growth (IEA); negative regulation of epithelial cell proliferation (IEA); negative regulation of extrinsic apoptotic signaling pathway (ISS); negative regulation of integrin biosynthetic process (ISS); organ formation (IEA); positive regulation of cell proliferation (ISS); positive regulation of insulin-like growth factor receptor signaling pathway (IEA); positive regulation of intracellular estrogen receptor signaling pathway (IEA); positive regulation of MAPK cascade (IEA); positive regulation of NF-kappaB transcription factor activity (ISS); positive regulation of phosphorylation (ISS); positive regulation of transcription, DNA-templated (ISS); positive regulation of transcription from RNA polymerase II promoter (ISS); prostate gland epithelium morphogenesis (IEA); prostate gland growth (IEA); regulation of catalytic activity (IEA); regulation of developmental growth (IEA); regulation of establishment of protein localization to plasma membrane (ISS); regulation of prostatic bud formation (IEA); regulation of systemic arterial blood pressure (IEA); response to insulin (IEP); seminiferous tubule development (IEA); single fertilization (IEA); spermatogenesis (IEA); tertiary branching involved in mammary gland duct morphogenesis (IEA); transcription, DNA-templated (ISS)
GO component: axon (IDA); cytoplasm (ISS); dendrite (IDA); nuclear chromatin (ISS); nucleus (ISS); plasma membrane (IEA)
Domains: Androgen receptor; Nuclear hormone receptor, ligand-binding; Nuclear hormone receptor, ligand-binding, core; Zinc finger, NHR/GATA-type; Zinc finger, nuclear hormone receptor-type